References for The FF Fusogen (FFF) Family (TC 1.N.4)
=====================================================

Hernández, J.M. and B. Podbilewicz. (2017). The hallmarks of cell-cell fusion. Development 144: 4481-4495.
Hindi, S.M., M.M. Tajrishi, and A. Kumar. (2013). Signaling mechanisms in mammalian myoblast fusion. Sci Signal 6: re2.
Kontani, K. and J.H. Rothman. (2005). Cell fusion: EFF is enough. Curr. Biol. 15: R252-254.
Kontani, K., I.P. Moskowitz, and J.H. Rothman. (2005). Repression of cell-cell fusion by components of the C. elegans vacuolar ATPase complex. Dev Cell 8: 787-794.
Pérez-Vargas, J., T. Krey, C. Valansi, O. Avinoam, A. Haouz, M. Jamin, H. Raveh-Barak, B. Podbilewicz, and F.A. Rey. (2014). Structural basis of eukaryotic cell-cell fusion. Cell 157: 407-419.
Procko, C., Y. Lu, and S. Shaham. (2011). Glia delimit shape changes of sensory neuron receptive endings in C. elegans. Development 138: 1371-1381.
Sapir, A., J. Choi, E. Leikina, O. Avinoam, C. Valansi, L.V. Chernomordik, A.P. Newman, and B. Podbilewicz. (2007). AFF-1, a FOS-1-regulated fusogen, mediates fusion of the anchor cell in C. elegans. Dev Cell 12: 683-698.
Shinn-Thomas, J.H., J.J. del Campo, J. Wang, and W.A. Mohler. (2016). The EFF-1A Cytoplasmic Domain Influences Hypodermal Cell Fusions in C. elegans But Is Not Dependent on 14-3-3 Proteins. PLoS One 11: e0146874.
Smurova, K. and B. Podbilewicz. (2016). Endocytosis regulates membrane localization and function of the fusogen EFF-1. Small GTPases 1-4. [Epub: Ahead of Print]
Soulavie, F. and M.V. Sundaram. (2016). Auto-fusion and the shaping of neurons and tubes. Semin Cell Dev Biol 60: 136-145.